# LGALS3 (galectin 3)

Organism: Homo sapiens
Source: PhosphoSitePlus regulatory sites

Modified sites with a known effect (5):
- S6 phosphorylation: __MADNFsLHDALSG | function: molecular association, regulation; intracellular localization; protein conformation | process: cell cycle regulation; apoptosis, inhibited | protein binding: MUC1 (disrupted); LAMA1 (disrupted) | note: Expression of S5 mutants of galectin-3 failed to protect cells from cisplatin-induced death and poly(ADP-ribose) polymerase from degradation when compared with wild type galectin-3.;  may allosterically influence carbohydrate binding to the S-face;  little effect on interactions between the NT and CRD F-face; Phosphorylation of S6 and S12 In N-terminal promotes association with carbohydrate recognition domain (CRD), while phosphorylation of Y107 and Y118 attenuates this interaction. | PMID 10961987; 11724777; 15121858; 24269589; 26911284
- S12 phosphorylation: FSLHDALsGSGNPNP | function: protein conformation | note: may allosterically influence carbohydrate binding to the S-face;  little effect on interactions between the NT and CRD F-face; Phosphorylation of S6 and S12 In N-terminal promotes association with carbohydrate recognition domain (CRD), while phosphorylation of Y107 and Y118 attenuates this interaction. | PMID 24269589; 26911284
- Y79 phosphorylation: GAPAPGVyPGPPSGP | function: protein stabilization | process: carcinogenesis, induced; apoptosis, altered | PMID 20150913
- Y107 phosphorylation: AYPATGPyGAPAGPL | function: activity, induced; protein processing; protein conformation | process: cell motility, induced; cell motility, altered | note: regulates cell morphology; prevents galectin-3 cleavage; Phosphorylation of S6 and S12 In N-terminal promotes association with carbohydrate recognition domain (CRD), while phosphorylation of Y107 and Y118 attenuates this interaction. | PMID 20600357; 22232548; 24269589
- Y118 phosphorylation: AGPLIVPyNLPLPGG | domain Gal-bind_lectin | function: protein stabilization; protein conformation | process: carcinogenesis, induced; apoptosis, altered | PMID 20150913; 24269589

Protein type: Cell surface; Extracellular matrix; Motility/polarity/chemotaxis
UniProt: P17931
